Curated chemical-gene interactions, Comparative Toxicogenomics Database
Organism: Danio rerio

Effects on cell and tissue processes:
- [[Cadmium co-treated with [Polypropylenes results in increased abundance of Microplastics]] affects metabolic process] which results in decreased abundance of the compound, in Intestines (PMID 39288879)
- [[Cadmium co-treated with [Polyvinyl Chloride results in increased abundance of Microplastics]] affects metabolic process] which results in decreased abundance of the compound, in Intestines (PMID 39288879)
- [[Polypropylenes results in increased abundance of Microplastics] which affects metabolic process] which results in decreased abundance of the compound, in Intestines (PMID 39288879)

Compound: N-acetylphenylalanine (MeSH C044228)
